Reactions and enzymes of one metabolic pathway
1. glycyl-[AlmF glycyl-carrier protein] + phospho-alpha-Kdo-lipid A (Vibrio cholerae serogroup O1 El Tor) = glycine-modified Kdo-lipid A (Vibrio cholerae serogroup O1 El Tor) + [AlmF glycyl-carrier protein]
   enzyme: no enzyme assigned
   note: natural substrates, protein
   ids: MetaCyc RXN2G6Z-23
2. ATP + [AlmF glycyl-carrier protein] + glycine = glycyl-[AlmF glycyl-carrier protein] + AMP + diphosphate
   enzyme:  (EC 6.2.1)
   note: natural substrates, protein
   ids: MetaCyc RXN2G6Z-24
3. glycyl-[AlmF glycyl-carrier protein] + glycine-modified Kdo-lipid A (Vibrio cholerae serogroup O1 El Tor) = diglycine-modified Kdo-lipid A (Vibrio cholerae serogroup O1 El Tor) + [AlmF glycyl-carrier protein] + H+
   enzyme: no enzyme assigned
   note: natural substrates, protein
   ids: MetaCyc RXN2G6Z-25
Gene names in square brackets are Swiss-Prot proteins with that EC number.

Pathway: lipid A modification (glycine addition, Vibrio cholerae) (MetaCyc pathway; reactions matched in BKMS-react)